# Inositolphosphotransferase 1 (IPT1, YDR072C, UniProt P38954); also called Mannosyl diphosphorylinositol ceramide synthase

Organism: Saccharomyces cerevisiae S288C
EC: 2.7.1.228
Location: Membrane; Multi-pass membrane protein (Potential)
General function: Involved in catalytic activity
Specific function: Catalyzes the addition of a phosphorylinositol group onto mannosyl phosphorylinositol ceramide to form mannosyl diphosphorylinositol ceramide

## Reactions
mannosylinositol phosphorylceramide + 1D-myo-inositol 1-phosphate <=> inositol phosphomannosylinositol phosphoceramide

## Metabolites
inositol phosphomannosylinositol phosphoceramide; 1D-myo-inositol 1-phosphate

## Gene Ontology
Component: cell part; membrane
Function: catalytic activity

## References
PMID 9169867, PMID 17322287, PMID 14562106, PMID 16847258, PMID 17563356, PMID 18407956